Regulated entity: ASNS
Type: protein
Organism: Homo sapiens
Identifier: P08243
Protein name: Asparagine synthetase [glutamine-hydrolyzing]

Curated causal relations that act on it:
1. ATF3 (Cyclic AMP-dependent transcription factor ATF-3) increases the expression of ASNS by transcriptional regulation (indirect).
  Evidence (PMID 12881527; Homo sapiens): Transcription from the ASNS (asparagine synthetase) gene is increased in response to either amino acid (amino acid response) or glucose (endoplasmic reticulum stress response) deprivation. the results provide evidence for a potential role of multiple predicted ATF3 isoforms in the transcriptional regulation of the ASNS gene in response to nutrient deprivation.
2. ATF4 (Cyclic AMP-dependent transcription factor ATF-4) increases the expression of ASNS by transcriptional regulation (indirect).
  Evidence (PMID 11960987; Homo sapiens): Transcription from the asparagine synthetase (A.S.) gene is increased in response to either amino acid (amino acid response) or glucose (endoplasmic reticulum stress response) deprivation. the results provide both in vitro and in vivo evidence for a role of ATF4 in the transcriptional activation of the A.S. gene in response to nutrient deprivation.
3. SP1 (Transcription factor Sp1) increases the expression of ASNS by transcriptional regulation.
  Evidence (PMID 11867623; Homo sapiens, Hep-G2 cell): Sp1 and Sp3 Activate Transcription Driven by the AS Promoter
4. SP3 (Transcription factor Sp3) increases the expression of ASNS by transcriptional regulation.
  Evidence (PMID 11867623; Homo sapiens, Hep-G2 cell): Sp1 and Sp3 Activate Transcription Driven by the AS Promoter
5. ATF4 (Cyclic AMP-dependent transcription factor ATF-4) represses the expression of ASNS by transcriptional regulation (indirect).
  Evidence (PMID 18940792; Homo sapiens, 95D cell): C/EBP homology protein (CHOP) interacts with activating transcription factor 4 (ATF4) and negatively regulates the stress-dependent induction of the asparagine synthetase gene.
6. DDIT3 (DNA damage-inducible transcript 3 protein) represses the expression of ASNS by transcriptional regulation (indirect).
  Evidence (PMID 18940792; Homo sapiens, HEK-293T cell): C/EBP homology protein (CHOP) interacts with activating transcription factor 4 (ATF4) and negatively regulates the stress-dependent induction of the asparagine synthetase gene.
7. WWTR1 (WW domain-containing transcription regulator protein 1) represses the expression of ASNS by transcriptional regulation (indirect).
  Evidence (PMID 22470139; Homo sapiens, colorectal cancer cell): Efficient knockdown of WWTR1, demonstrated by quantitative real-time PCR, led to upregulation of ASNS and downregulation of SMAD3, LTBR, BAX and BAK1 in WWTR1 knockdown cells, suggesting that these genes may be involved in the repression of cell proliferation.